Relations of Homo sapiens ATP1A4 in Recon X, through Pathway Commons
These relations were computed from reaction records, so a cited paper may support only one of the underlying steps.

ATP1A4 catalyses a step that follows the step catalysed by CLTRN [PMID 8833915, 9159180, 10456317, 15632147, 18195088, 18400692 and 2 more]; RRM1 [PMID 1324004, 2206910, 8833915, 9159180, 10456317, 12719981 and 5 more]; RRM2 [PMID 1324004, 2206910, 8833915, 9159180, 10456317, 12719981 and 5 more]; RRM2B [PMID 1324004, 2206910, 8833915, 9159180, 10456317, 12719981 and 5 more]; SLC10A2 [PMID 2430951, 2477373, 2559024, 2838329, 6469982, 7592981 and 19 more]; SLC12A1 [PMID 2430951, 2477373, 2559024, 2838329, 7629105, 8640224 and 15 more]; SLC12A3 [PMID 2430951, 2477373, 2559024, 2838329, 8528245, 8670281 and 14 more]; SLC12A4 [PMID 2430951, 2477373, 2559024, 2838329, 8663127, 8798450 and 19 more]; SLC12A5 [PMID 2430951, 2477373, 2559024, 2838329, 8663127, 8798450 and 19 more]; SLC12A6 [PMID 2430951, 2477373, 2559024, 2838329, 8663127, 8798450 and 19 more]; SLC12A7 [PMID 2430951, 2477373, 2559024, 2838329, 8663127, 8798450 and 19 more]; SLC13A1 [PMID 2430951, 2477373, 2559024, 2838329, 8798450, 8833915 and 14 more]; SLC13A2 [PMID 2430951, 2477373, 2559024, 2838329, 8798450, 8833915 and 14 more]; SLC13A3 [PMID 2430951, 2477373, 2559024, 2838329, 8798450, 8833915 and 12 more]; SLC13A4 [PMID 2430951, 2477373, 2559024, 2838329, 8798450, 8833915 and 13 more]; SLC13A5 [PMID 2430951, 2477373, 2559024, 2838329, 8798450, 8833915 and 14 more]; SLC17A1 [PMID 2078500, 2430951, 2477373, 2559024, 2838329, 8288239 and 26 more]; SLC17A2 [PMID 8815811, 8833915, 9159180, 10456317, 12750889, 12759754 and 1 more]; SLC17A3 [PMID 8815811, 8833915, 9159180, 10456317, 12750889, 12759754 and 1 more]; SLC17A4 [PMID 8815811, 8833915, 9159180, 10456317, 12750889, 12759754 and 1 more]; SLC1A1 [PMID 2430951, 2477373, 2559024, 2838329, 7521911, 7791878 and 19 more]; SLC1A2 [PMID 2430951, 2477373, 2559024, 2838329, 7521911, 7791878 and 18 more]; SLC1A4 [PMID 8833915, 9159180, 10456317, 11824937, 14502423, 14530974]; SLC1A5 [PMID 8702519, 8833915, 9159180, 10456317, 14530974]; SLC1A6 [PMID 2430951, 2477373, 2559024, 2838329, 7521911, 7791878 and 18 more].
ATP1A4 catalyses a step that follows the step catalysed by SLC1A7 [PMID 2430951, 2477373, 2559024, 2838329, 7521911, 7791878 and 18 more]; SLC20A1 [PMID 2078500, 2430951, 2477373, 2559024, 2838329, 8041748 and 28 more]; SLC22A5 [PMID 2430951, 2477373, 2559024, 2838329, 8798450, 8833915 and 26 more]; SLC23A1 [PMID 2430951, 2477373, 2559024, 2838329, 8798450, 8833915 and 18 more]; SLC24A2 [PMID 2430951, 2477373, 2559024, 2838329, 8798450, 8833915 and 19 more]; SLC24A3 [PMID 2430951, 2477373, 2559024, 2838329, 8798450, 8833915 and 19 more]; SLC25A20 [PMID 8833915, 9159180, 10456317, 10823827]; SLC27A2 [PMID 8833915, 9159180, 10456317, 10479480, 12856180, 15522816]; SLC27A3 [PMID 8833915, 9159180, 9878842, 10456317, 12856180, 15522816]; SLC27A4 [PMID 8833915, 9159180, 9878842, 10456317, 12856180, 15522816]; SLC27A5 [PMID 8833915, 9159180, 10456317, 10479480, 12856180, 15522816]; SLC28A2 [PMID 2430951, 2477373, 2559024, 2838329, 8798450, 8833915 and 21 more]; SLC28A3 [PMID 2430951, 2477373, 2559024, 2838329, 8798450, 8833915 and 20 more]; SLC34A2 [PMID 2078500, 2430951, 2477373, 2559024, 2838329, 8288239 and 29 more]; SLC34A3 [PMID 2078500, 2430951, 2477373, 2559024, 2838329, 8288239 and 26 more]; SLC38A1 [PMID 1348489, 1376926, 2430951, 2477373, 2559024, 2838329 and 25 more]; SLC38A2 [PMID 1348489, 2430951, 2477373, 2559024, 2838329, 7534987 and 25 more]; SLC38A3 [PMID 2430951, 2477373, 2559024, 2838329, 8798450, 8833915 and 14 more]; SLC38A4 [PMID 1348489, 1376926, 7534987, 8833915, 8954799, 9159180 and 12 more]; SLC38A5 [PMID 2430951, 2477373, 2559024, 2838329, 8798450, 8833915 and 14 more]; SLC3A1 [PMID 8833915, 9159180, 10456317, 14770310]; SLC3A2 [PMID 1348489, 1376926, 2430951, 2477373, 2559024, 2838329 and 27 more]; SLC4A10 [PMID 2430951, 2477373, 2559024, 2838329, 8798450, 8833915 and 13 more]; SLC4A7 [PMID 8833915, 9159180, 10456317, 10993873, 11875267, 14722772]; SLC4A8 [PMID 2430951, 2477373, 2559024, 2838329, 8798450, 8833915 and 14 more].
ATP1A4 catalyses a step that follows the step catalysed by SLC5A1 [PMID 1372904, 1415574, 2430951, 2477373, 2490366, 2559024 and 35 more]; SLC5A10 [PMID 1372904, 1415574, 2430951, 2477373, 2559024, 2838329 and 20 more]; SLC5A11 [PMID 1372904, 2430951, 2477373, 2559024, 2838329, 7537337 and 19 more]; SLC5A12 [PMID 1372904, 1415574, 2430951, 2477373, 2559024, 2838329 and 20 more]; SLC5A2 [PMID 1372904, 1415574, 2430951, 2477373, 2559024, 2838329 and 24 more]; SLC5A3 [PMID 1372904, 1415574, 2430951, 2477373, 2490366, 2559024 and 30 more]; SLC5A5 [PMID 1372904, 2430951, 2477373, 2490366, 2559024, 2838329 and 25 more]; SLC5A7 [PMID 2430951, 2477373, 2559024, 2838329, 8798450, 8833915 and 13 more]; SLC5A9 [PMID 1372904, 1415574, 2430951, 2477373, 2559024, 2838329 and 24 more]; SLC6A1 [PMID 2387399, 2430951, 2477373, 2559024, 2838329, 7874447 and 15 more]; SLC6A11 [PMID 2387399, 2430951, 2477373, 2559024, 2838329, 7874447 and 17 more]; SLC6A12 [PMID 2430951, 2477373, 2559024, 2838329, 7589472, 7945388 and 15 more]; SLC6A13 [PMID 2387399, 2430951, 2477373, 2559024, 2838329, 7874447 and 15 more]; SLC6A14 [PMID 1348489, 1376926, 2430951, 2477373, 2559024, 2838329 and 30 more]; SLC6A2 [PMID 2008212, 2430951, 2477373, 2559024, 2838329, 8798450 and 13 more]; SLC6A20 [PMID 2430951, 2477373, 2559024, 2838329, 8798450, 8833915 and 15 more]; SLC6A3 [PMID 2430951, 2477373, 2559024, 2838329, 8798450, 8833915 and 12 more]; SLC6A4 [PMID 2430951, 2477373, 2559024, 2838329, 7681602, 8798450 and 14 more]; SLC6A5 [PMID 2430951, 2477373, 2559024, 2838329, 8183239, 8798450 and 14 more]; SLC6A6 [PMID 1324004, 2206910, 2430951, 2477373, 2559024, 2838329 and 18 more]; SLC6A7 [PMID 2430951, 2477373, 2559024, 2838329, 7651355, 7945388 and 14 more]; SLC6A8 [PMID 2430951, 2477373, 2559024, 2838329, 7945388, 7953292 and 14 more]; SLC7A1 [PMID 1348489, 1376926, 7534987, 8833915, 8954799, 9159180 and 12 more]; SLC7A2 [PMID 1348489, 1376926, 7534987, 8833915, 8954799, 9159180 and 12 more]; SLC7A3 [PMID 1348489, 1376926, 7534987, 8833915, 8954799, 9159180 and 12 more].
ATP1A4 catalyses a step that follows the step catalysed by SLC7A5 [PMID 8833915, 9159180, 10456317, 14770309, 14770310]; SLC7A6 [PMID 2430951, 2477373, 2559024, 2838329, 8798450, 8833915 and 16 more]; SLC7A7 [PMID 2430951, 2477373, 2559024, 2838329, 8798450, 8833915 and 15 more]; SLC7A9 [PMID 8833915, 9159180, 10456317, 12811560]; SLC8A2 [PMID 1374913, 2430951, 2477373, 2484986, 2559024, 2838329 and 16 more]; SLC9A1 [PMID 2430951, 2477373, 2536298, 2559024, 2581505, 2838329 and 20 more]; SLC9A2 [PMID 2430951, 2477373, 2536298, 2559024, 2581505, 2838329 and 20 more]; SLC9A3 [PMID 2430951, 2477373, 2536298, 2559024, 2581505, 2838329 and 20 more]; SLC9A4 [PMID 2430951, 2477373, 2536298, 2559024, 2581505, 2838329 and 20 more]; SLC9A7 [PMID 8833915, 9159180, 10456317, 11279194, 15522866]; SLC9A8 [PMID 8833915, 9159180, 10456317, 11279194, 15522866].
ATP1A4 catalyses a step that precedes the step catalysed by CLTRN [PMID 8833915, 9159180, 10456317, 15632147, 18195088, 18400692 and 2 more]; RRM1 [PMID 1324004, 2206910, 8833915, 9159180, 10456317, 12719981 and 5 more]; RRM2 [PMID 1324004, 2206910, 8833915, 9159180, 10456317, 12719981 and 5 more]; RRM2B [PMID 1324004, 2206910, 8833915, 9159180, 10456317, 12719981 and 5 more]; SLC10A2 [PMID 2430951, 2477373, 2559024, 2838329, 6469982, 7592981 and 19 more]; SLC12A1 [PMID 2430951, 2477373, 2559024, 2838329, 7629105, 8640224 and 17 more]; SLC12A3 [PMID 2430951, 2477373, 2559024, 2838329, 8528245, 8670281 and 16 more]; SLC12A4 [PMID 2430951, 2477373, 2559024, 2838329, 8663127, 8798450 and 19 more]; SLC12A5 [PMID 2430951, 2477373, 2559024, 2838329, 8663127, 8798450 and 19 more]; SLC12A6 [PMID 2430951, 2477373, 2559024, 2838329, 8663127, 8798450 and 20 more]; SLC12A7 [PMID 2430951, 2477373, 2559024, 2838329, 8663127, 8798450 and 19 more]; SLC13A1 [PMID 2430951, 2477373, 2559024, 2838329, 8798450, 8833915 and 14 more]; SLC13A2 [PMID 2430951, 2477373, 2559024, 2838329, 8798450, 8833915 and 14 more]; SLC13A3 [PMID 2430951, 2477373, 2559024, 2838329, 8798450, 8833915 and 12 more]; SLC13A4 [PMID 2430951, 2477373, 2559024, 2838329, 8798450, 8833915 and 13 more]; SLC13A5 [PMID 2430951, 2477373, 2559024, 2838329, 8798450, 8833915 and 14 more]; SLC17A1 [PMID 2078500, 2430951, 2477373, 2559024, 2838329, 8288239 and 26 more]; SLC17A2 [PMID 8815811, 8833915, 9159180, 10456317, 12750889, 12759754 and 1 more]; SLC17A3 [PMID 8815811, 8833915, 9159180, 10456317, 12750889, 12759754 and 1 more]; SLC17A4 [PMID 8815811, 8833915, 9159180, 10456317, 12750889, 12759754 and 1 more]; SLC1A1 [PMID 2430951, 2477373, 2559024, 2838329, 7521911, 7791878 and 22 more]; SLC1A2 [PMID 2430951, 2477373, 2559024, 2838329, 7521911, 7791878 and 18 more]; SLC1A4 [PMID 8833915, 9159180, 10456317, 11824937, 14502423, 14530974]; SLC1A5 [PMID 8702519, 8833915, 9159180, 10456317, 14530974]; SLC1A6 [PMID 2430951, 2477373, 2559024, 2838329, 7521911, 7791878 and 18 more].
ATP1A4 catalyses a step that precedes the step catalysed by SLC1A7 [PMID 2430951, 2477373, 2559024, 2838329, 7521911, 7791878 and 18 more]; SLC20A1 [PMID 2078500, 2430951, 2477373, 2559024, 2838329, 8041748 and 28 more]; SLC22A5 [PMID 2430951, 2477373, 2559024, 2838329, 8798450, 8833915 and 31 more]; SLC23A1 [PMID 2430951, 2477373, 2559024, 2838329, 8798450, 8833915 and 18 more]; SLC24A2 [PMID 2430951, 2477373, 2559024, 2838329, 8798450, 8833915 and 19 more]; SLC24A3 [PMID 2430951, 2477373, 2559024, 2838329, 8798450, 8833915 and 19 more]; SLC25A20 [PMID 8833915, 9159180, 10456317, 10823827]; SLC27A2 [PMID 8833915, 9159180, 10456317, 10479480, 12856180, 15522816]; SLC27A3 [PMID 8833915, 9159180, 9878842, 10456317, 12856180, 15522816]; SLC27A4 [PMID 8833915, 9159180, 9878842, 10456317, 12856180, 15522816]; SLC27A5 [PMID 8833915, 9159180, 10456317, 10479480, 12856180, 15522816]; SLC28A2 [PMID 2430951, 2477373, 2559024, 2838329, 8798450, 8833915 and 21 more]; SLC28A3 [PMID 2430951, 2477373, 2559024, 2838329, 8798450, 8833915 and 20 more]; SLC34A2 [PMID 2078500, 2430951, 2477373, 2559024, 2838329, 8288239 and 32 more]; SLC34A3 [PMID 2078500, 2430951, 2477373, 2559024, 2838329, 8288239 and 28 more]; SLC38A1 [PMID 1348489, 1376926, 2430951, 2477373, 2559024, 2838329 and 25 more]; SLC38A2 [PMID 1348489, 2430951, 2477373, 2559024, 2838329, 7534987 and 25 more]; SLC38A3 [PMID 2430951, 2477373, 2559024, 2838329, 8798450, 8833915 and 14 more]; SLC38A4 [PMID 1348489, 1376926, 7534987, 8833915, 8954799, 9159180 and 12 more]; SLC38A5 [PMID 2430951, 2477373, 2559024, 2838329, 8798450, 8833915 and 14 more]; SLC3A1 [PMID 8833915, 9159180, 10456317, 14770310]; SLC3A2 [PMID 1348489, 1376926, 2430951, 2477373, 2559024, 2838329 and 31 more]; SLC4A10 [PMID 2430951, 2477373, 2559024, 2838329, 8798450, 8833915 and 13 more]; SLC4A7 [PMID 8833915, 9159180, 10456317, 10993873, 11875267, 14722772]; SLC4A8 [PMID 2430951, 2477373, 2559024, 2838329, 8798450, 8833915 and 14 more].
ATP1A4 catalyses a step that precedes the step catalysed by SLC5A1 [PMID 1372904, 1415574, 2430951, 2477373, 2490366, 2559024 and 37 more]; SLC5A10 [PMID 1372904, 1415574, 2430951, 2477373, 2559024, 2838329 and 20 more]; SLC5A11 [PMID 1372904, 2430951, 2477373, 2559024, 2838329, 7537337 and 19 more]; SLC5A12 [PMID 1372904, 1415574, 2430951, 2477373, 2559024, 2838329 and 20 more]; SLC5A2 [PMID 1372904, 1415574, 2430951, 2477373, 2559024, 2838329 and 25 more]; SLC5A3 [PMID 1372904, 1415574, 2430951, 2477373, 2490366, 2559024 and 30 more]; SLC5A5 [PMID 1372904, 2430951, 2477373, 2490366, 2559024, 2838329 and 28 more]; SLC5A7 [PMID 2430951, 2477373, 2559024, 2838329, 8798450, 8833915 and 14 more]; SLC5A9 [PMID 1372904, 1415574, 2430951, 2477373, 2559024, 2838329 and 24 more]; SLC6A1 [PMID 2387399, 2430951, 2477373, 2559024, 2838329, 7874447 and 15 more]; SLC6A11 [PMID 2387399, 2430951, 2477373, 2559024, 2838329, 7874447 and 17 more]; SLC6A12 [PMID 2430951, 2477373, 2559024, 2838329, 7589472, 7945388 and 15 more]; SLC6A13 [PMID 2387399, 2430951, 2477373, 2559024, 2838329, 7874447 and 15 more]; SLC6A14 [PMID 1348489, 1376926, 2430951, 2477373, 2559024, 2838329 and 32 more]; SLC6A2 [PMID 2008212, 2430951, 2477373, 2559024, 2838329, 8798450 and 14 more]; SLC6A20 [PMID 2430951, 2477373, 2559024, 2838329, 8798450, 8833915 and 16 more]; SLC6A3 [PMID 2430951, 2477373, 2559024, 2838329, 8798450, 8833915 and 14 more]; SLC6A4 [PMID 2430951, 2477373, 2559024, 2838329, 7681602, 8798450 and 14 more]; SLC6A5 [PMID 2430951, 2477373, 2559024, 2838329, 8183239, 8798450 and 15 more]; SLC6A6 [PMID 1324004, 2206910, 2430951, 2477373, 2559024, 2838329 and 18 more]; SLC6A7 [PMID 2430951, 2477373, 2559024, 2838329, 7651355, 7945388 and 14 more]; SLC6A8 [PMID 2430951, 2477373, 2559024, 2838329, 7945388, 7953292 and 14 more]; SLC7A1 [PMID 1348489, 1376926, 7534987, 8833915, 8954799, 9159180 and 12 more]; SLC7A2 [PMID 1348489, 1376926, 7534987, 8833915, 8954799, 9159180 and 12 more]; SLC7A3 [PMID 1348489, 1376926, 7534987, 8833915, 8954799, 9159180 and 12 more].
ATP1A4 catalyses a step that precedes the step catalysed by SLC7A5 [PMID 8833915, 9159180, 10456317, 14770309, 14770310]; SLC7A6 [PMID 2430951, 2477373, 2559024, 2838329, 8798450, 8833915 and 16 more]; SLC7A7 [PMID 2430951, 2477373, 2559024, 2838329, 8798450, 8833915 and 19 more]; SLC7A9 [PMID 8833915, 9159180, 10456317, 12811560]; SLC8A2 [PMID 1374913, 2430951, 2477373, 2484986, 2559024, 2838329 and 16 more]; SLC9A1 [PMID 2430951, 2477373, 2536298, 2559024, 2581505, 2838329 and 20 more]; SLC9A2 [PMID 2430951, 2477373, 2536298, 2559024, 2581505, 2838329 and 20 more]; SLC9A3 [PMID 2430951, 2477373, 2536298, 2559024, 2581505, 2838329 and 20 more]; SLC9A4 [PMID 2430951, 2477373, 2536298, 2559024, 2581505, 2838329 and 20 more]; SLC9A7 [PMID 8833915, 9159180, 10456317, 11279194, 15522866]; SLC9A8 [PMID 8833915, 9159180, 10456317, 11279194, 15522866].
ATP1A4 controls transport of the chemical Sodium [PMID 8833915, 9159180, 10456317]; potassium(1+) [PMID 2430951, 2477373, 2559024, 2838329, 8798450, 8833915 and 10 more].
ATP1A4 is in a complex with ATP1B1; ATP1B4.